# Hook1-Vps16 complex

Organism: Homo sapiens
Source: CORUM
Cell line: human embryonic kidney 293T cells
Purification: anti tag coimmunoprecipitation
Reference: PMID 18799622

FTS and Hook proteins associate with class B and class C components of the HOPS complex.

Subunits (2):
- HOOK1 (hook microtubule tethering protein 1): Protein Hook homolog 1
- VPS16 (VPS16 core subunit of CORVET and HOPS complexes): Vacuolar protein sorting-associated protein 16 homolog

Functions: endosomal transport
